MNXR169202: reaction in the MetaNetX namespace

Reaction: a fatty acid (MNXM1371144) + acyl-3-O-[alpha-D-galactosyl-(1->6)-beta-D-galactosyl]-sn-glycerol (MNXM163266) = a 1,2-diacyl-3-O-[alpha-D-galactosyl-(1->6)-beta-D-galactosyl]-sn-glycerol (MNXM1888) + H2O (WATER)
Not balanced or not checked.
Compounds:
- a fatty acid (MNXM1371144; chebi:28868), CO2*, charge -1, SMILES [*]C(=O)[O-]
- acyl-3-O-[alpha-D-galactosyl-(1->6)-beta-D-galactosyl]-sn-glycerol (MNXM163266; chebi:90310), C15H26O13*2, charge 0, SMILES [*]OC[C@H](CO[C@@H]1O[C@H](CO[C@H]2O[C@H](CO)[C@H](O)[C@H](O)[C@H]2O)[C@H](O)[C@H](O)[C@H]1O)O[*]
- a 1,2-diacyl-3-O-[alpha-D-galactosyl-(1->6)-beta-D-galactosyl]-sn-glycerol (MNXM1888; chebi:28396), C17H26O15*2, charge 0, SMILES [*]C(=O)OC[C@H](CO[C@@H]1O[C@H](CO[C@H]2O[C@H](CO)[C@H](O)[C@H](O)[C@H]2O)[C@H](O)[C@H](O)[C@H]1O)OC([*])=O
- H2O (WATER; mnx:WATER), H2O, charge 0, SMILES [H]O[H]

The same reaction in each source database:
- Rhea 48372: a 1,2-diacyl-3-O-[alpha-D-galactosyl-(1->6)-beta-D-galactosyl]-sn-glycerol + H2O = acyl-3-O-[alpha-D-galactosyl-(1->6)-beta-D-galactosyl]-sn-glycerol + a fatty acid + H(+)
